Reaction catalysed:
- (S)-ureidoglycolate = urea + glyoxylate
Rhea reactions: (S)-ureidoglycolate = urea + glyoxylate (RHEA:11304)
Cofactors recorded on its proteins: Ni(2+) (78)
Pathways recorded on its proteins:
- Nitrogen metabolism; (S)-allantoin degradation (80)
- Purine metabolism; urate degradation (1)

Swiss-Prot proteins (81 in 79 organisms):
- Agrobacterium fabrum (strain C58 / ATCC 33970) (Agrobacterium tumefaciens (strain C58)): allA (Q8UD04), Atu1409 (Q8UFI8)
- Azotobacter vinelandii (strain DJ / ATCC BAA-1303): allA (C1DFA8)
- Brucella abortus (strain 2308): allA (Q2YMM3)
- Brucella abortus (strain S19): allA (B2SA00)
- Brucella abortus biovar 1 (strain 9-941): allA (Q57EL6)
- Brucella anthropi (strain ATCC 49188 / DSM 6882 / CCUG 24695 / JCM 21032 / LMG 3331 / NBRC 15819 / NCTC 12168 / Alc 37) (Ochrobactrum anthropi): allA (A6WWR5)
- Brucella canis (strain ATCC 23365 / NCTC 10854 / RM-666): allA (A9M929)
- Brucella melitensis biotype 1 (strain ATCC 23456 / CCUG 17765 / NCTC 10094 / 16M): allA (Q8YFU0)
- Brucella melitensis biotype 2 (strain ATCC 23457): allA (C0RHL3)
- Brucella ovis (strain ATCC 25840 / 63/290 / NCTC 10512): allA (A5VP72)
- Brucella suis (strain ATCC 23445 / NCTC 10510): allA (B0CKJ0)
- Brucella suis biovar 1 (strain 1330): allA (P59284)
- Burkholderia cepacia (Pseudomonas cepacia): allA (Q9AP01)
- Burkholderia mallei (strain ATCC 23344): allA (Q62JH1)
- Burkholderia mallei (strain NCTC 10229): allA (A2SBC3)
- Burkholderia mallei (strain NCTC 10247): allA (A3MKP1)
- Burkholderia mallei (strain SAVP1): allA (A1V517)
- Chelativorans sp. (strain BNC1): allA (Q11EH0)
- Danio rerio (Zebrafish) (Brachydanio rerio): ugl (A0A0R4IAX5)
- Escherichia coli (strain 55989 / EAEC): allA (B7L7D2)
- Escherichia coli (strain ATCC 8739 / DSM 1576 / NBRC 3972 / NCIMB 8545 / WDCM 00012 / Crooks): allA (B1IZ95)
- Escherichia coli (strain K12 / DH10B): allA (B1XFU0)
- Escherichia coli (strain K12 / MC4100 / BW2952): allA (C4ZUV5)
- Escherichia coli (strain K12): allA (P77731)
- Escherichia coli (strain SE11): allA (B6I0F6)
- Escherichia coli (strain SMS-3-5 / SECEC): allA (B1LKC4)
- Escherichia coli (strain UTI89 / UPEC): allA (Q1RF29)
- Escherichia coli O127:H6 (strain E2348/69 / EPEC): allA (B7UKI3)
- Escherichia coli O139:H28 (strain E24377A / ETEC): allA (A7ZIR2)
- Escherichia coli O157:H7: allA (P63486)
- Escherichia coli O157:H7 (strain EC4115 / EHEC): allA (B5YPM2)
- Escherichia coli O17:K52:H18 (strain UMN026 / ExPEC): allA (B7N960)
- Escherichia coli O1:K1 / APEC: allA (A1A8H1)
- Escherichia coli O45:K1 (strain S88 / ExPEC): allA (B7ME28)
- Escherichia coli O6:H1 (strain CFT073 / ATCC 700928 / UPEC): allA (Q8FK65)
- Escherichia coli O6:K15:H31 (strain 536 / UPEC): allA (Q0TKD6)
- Escherichia coli O8 (strain IAI1): allA (B7M4K9)
- Escherichia coli O81 (strain ED1a): allA (B7MQL7)
- Escherichia coli O9:H4 (strain HS): allA (A7ZXF9)
- Mesorhizobium japonicum (strain LMG 29417 / CECT 9101 / MAFF 303099) (Mesorhizobium loti (strain MAFF 303099)): allA (Q98CJ0)
- Pseudomonas aeruginosa (strain ATCC 15692 / DSM 22644 / CIP 104116 / JCM 14847 / LMG 12228 / 1C / PRS 101 / PAO1): allA (Q9I3J9)
- Pseudomonas aeruginosa (strain LESB58): allA (B7UW34)
- Pseudomonas aeruginosa (strain UCBPP-PA14): allA (Q02JZ7)
- Pseudomonas entomophila (strain DSM 28517 / CCUG 61470 / CECT 7985 / L48): allA (Q1ICT0)
- Pseudomonas fluorescens (strain ATCC BAA-477 / NRRL B-23932 / Pf-5): allA (Q4K8H2)
- Pseudomonas fluorescens (strain Pf0-1): allA (Q3KFL0)
- Pseudomonas fluorescens (strain SBW25): allA (C3K0A8)
- Pseudomonas paraeruginosa (strain DSM 24068 / PA7) (Pseudomonas aeruginosa (strain PA7)): allA (A6V7Z0)
- Pseudomonas putida (strain ATCC 47054 / DSM 6125 / CFBP 8728 / NCIMB 11950 / KT2440): allA (P59285)
- Pseudomonas putida (strain ATCC 700007 / DSM 6899 / JCM 31910 / BCRC 17059 / LMG 24140 / F1): allA (A5W0S6)
- Pseudomonas putida (strain GB-1): allA (B0KPY7)
- Pseudomonas putida (strain W619): allA (B1JC20)
- Pseudomonas savastanoi pv. phaseolicola (strain 1448A / Race 6) (Pseudomonas syringae pv. phaseolicola (strain 1448A / Race 6)): allA (Q48KS5)
- Pseudomonas syringae pv. syringae (strain B728a): allA (Q4ZVG9)
- Pseudomonas syringae pv. tomato (strain ATCC BAA-871 / DC3000): allA (Q87YX3)
- Rhizobium etli (strain ATCC 51251 / DSM 11541 / JCM 21823 / NBRC 15573 / CFN 42): allA (Q2K5I1)
- Rhizobium etli (strain CIAT 652): allA (B3PW72)
- Rhizobium leguminosarum bv. trifolii (strain WSM2304): allA (B5ZZ10)
- Rhizobium meliloti (strain 1021) (Ensifer meliloti) (Sinorhizobium meliloti): allA1 (Q92UG4), allA2 (Q92TW1)
- Rhodobacter capsulatus (strain ATCC BAA-309 / NBRC 16581 / SB1003): allA (O68109)
- Saccharomyces cerevisiae (strain ATCC 204508 / S288c) (Baker's yeast): DAL3 (P32459)
- Salmonella agona (strain SL483): allA (B5EYB6)
- Salmonella dublin (strain CT_02021853): allA (B5FLM6)
- Salmonella enteritidis: allA (Q9S4Y6)
- Salmonella enteritidis PT4 (strain P125109): allA (B5QUS9)
- Salmonella gallinarum (strain 287/91 / NCTC 13346): allA (B5R639)
- Salmonella heidelberg (strain SL476): allA (B4T9K8)
- Salmonella newport (strain SL254): allA (B4SXM1)
- Salmonella paratyphi A (strain AKU_12601): allA (B5BD17)
- Salmonella paratyphi A (strain ATCC 9150 / SARB42): allA (Q5PCF4)
- Salmonella paratyphi B (strain ATCC BAA-1250 / SPB7): allA (A9MW53)
- Salmonella typhimurium (strain LT2 / SGSC1412 / ATCC 700720): allA (Q8ZR87)
- Schizosaccharomyces pombe (strain 972 / ATCC 24843) (Fission yeast): SPAC19G12.04 (O13843)
- Shigella boydii serotype 18 (strain CDC 3083-94 / BS512): allA (B2TTA4)
- Shigella boydii serotype 4 (strain Sb227): allA (Q324Z1)
- Shigella dysenteriae serotype 1 (strain Sd197): allA (Q32J98)
- Shigella flexneri: allA (P63487)
- Shigella flexneri serotype 5b (strain 8401): allA (Q0T788)
- Stutzerimonas stutzeri (strain A1501) (Pseudomonas stutzeri): allA (A4VP33)

This is EC 4.3.2.3, ureidoglycolate lyase.
Other names: ureidoglycolase; ureidoglycolatase; ureidoglycolate hydrolase
Class: Lyases (EC 4.-.-.-) > Carbon-nitrogen lyases (EC 4.3.-.-) > Lyases acting on amides, amidines, etc (EC 4.3.2.-)
Comments:
- This microbial enzyme is involved in the degradation of ureidoglycolate, an intermediate of purine degradation.
- Not to be confused with EC 3.5.1.116 which releases ammonia rather than urea.
